e_coli_core: Glutamate Metabolism
Organism: Escherichia coli str. K-12 substr. MG1655
4 reactions and 8 genes.

- L-Glutamate + Ammonium + ATP => L-Glutamine + H+ + Phosphate + ADP in the cytosol. Glutamine synthetase (EC 6.3.1.2), encoded by glnA [b3870] or puuA [b1297].
- L-Glutamine + H2O => L-Glutamate + Ammonium in the cytosol. Glutaminase (EC 1.4.1.13, 1.4.7.1, 3.5.1.2), encoded by pabB [b1812] or glsA [b0485] or glsB [b1524].
- L-Glutamate + H2O + Nicotinamide adenine dinucleotide phosphate <=> H+ + Nicotinamide adenine dinucleotide phosphate - reduced + Ammonium + 2-Oxoglutarate in the cytosol. Glutamate dehydrogenase (NADP) (EC 1.4.1.13, 1.4.1.3, 1.4.1.4), encoded by gdhA [b1761].
- L-Glutamine + H+ + Nicotinamide adenine dinucleotide phosphate - reduced + 2-Oxoglutarate => 2 L-Glutamate + Nicotinamide adenine dinucleotide phosphate in the cytosol. Glutamate synthase (NADPH) (EC 1.4.1.13), encoded by gltB [b3212] and gltD [b3213].

Genes: glnA, puuA, gdhA, pabB, glsA, glsB, gltB, gltD